Relationship between ROS and chronic inflammation
Targeting the Canonical WNT/β-Catenin Pathway in Cancer Treatment Using Non-Steroidal Anti-Inflammatory Drugs. Alexandre Vallée, et al. Cells. 2019 Jul;8(7):726. PMC6679009, F1

Relationship between ROS and chronic inflammation. The imbalance caused by oxidative stress leads to damage in the signaling in cells. ROS have a key role both upstream and downstream of the NF-κB and TNF-α signaling pathways, which are the main mediators of the inflammation. A vicious circle is observed between ROS and these pathways. ROS are generated by the NOX system. Proteins modified by ROS could result in activation of the auto-immune response to stimulate TNF-α and thus NOX. The dysregulation of these targets leads to the activation of several pathways involved in cancer initiation.
